# References for The Tetrafluoroiodobenzyl-decorated Monopeptide Scaffold (TFIB-MS-AT) Family (TC 1.D.217)

Davis, J.T., P.A. Gale, and R. Quesada. (2020). Advances in anion transport and supramolecular medicinal chemistry. Chem Soc Rev. [Epub: Ahead of Print]
Ren, C., X. Ding, A. Roy, J. Shen, S. Zhou, F. Chen, S.F. Yau Li, H. Ren, Y.Y. Yang, and H. Zeng. (2018). A halogen bond-mediated highly active artificial chloride channel with high anticancer activity. Chem Sci 9: 4044-4051.